Organism: Pseudomonas aeruginosa PAO1
Source: PAMDB

Reactions of these enzymes among the pathway's metabolites:
1. N-acetyl-L-glutamate + ATP => N-acetylglutamyl-phosphate + ADP; enzyme: Acetylglutamate kinase (argB)

Proteins:
Acetylglutamate kinase (argB, PA5323); Amino-acid acetyltransferase (argA, PA5204); Acetylornithine/succinyldiaminopimelate aminotransferase (argD, PA0895); Carbamoyl-phosphate synthase small chain (carA, PA4758); Argininosuccinate lyase (argH, PA5263); Argininosuccinate synthase (argG, PA3525); N-acetyl-gamma-glutamyl-phosphate reductase (argC, PA0662); Ornithine carbamoyltransferase chain F (argF, PA3537); Carbamoyl-phosphate synthase large chain (carB, PA4756); glutamate N-acetyltransferase ornithine transacetylase (argJ, PA4402)

Metabolites:
Hydrogen ion; ATP; ADP; AMP; Water; NADPH; NADP+; phosphate; coenzyme A; diphosphate; acetyl-CoA; Hydrogen carbonate; fumarate; carbamoyl-phosphate; L-aspartate; alpha-Ketoglutarate; L-glutamate; L-Glutamine; L-ornithine; N-acetyl-L-glutamate; N-Acetylornithine; Citrulline; L-arginine; N-acetylglutamyl-phosphate; N-acetyl-L-glutamate 5-semialdehyde; L-arginino-succinate

Pathway: L-arginine biosynthesis II (acetyl cycle) (ARGSYNBSUB-PWY)